regulation of neutrophil migration enabled by tlr2 Drer
Organism: Danio rerio
Type: Gene Ontology causal activity model

Activities:
1. activity of tlr2 [mutant phenotype: PMID 33659250]
   is causally upstream of or within regulation of neutrophil migration [mutant phenotype: PMID 33659250]

2. activity of tlr2 [mutant phenotype: PMID 33659250]
   is causally upstream of or within regulation of macrophage migration [mutant phenotype: PMID 33659250]

3. activity of myd88 [mutant phenotype: PMID 33659250]
   is causally upstream of or within regulation of macrophage migration [mutant phenotype: PMID 33659250]

4. activity of myd88 [mutant phenotype: PMID 33659250]
   is causally upstream of or within regulation of neutrophil migration [mutant phenotype: PMID 33659250]

5. activity of myd88 [mutant phenotype: PMID 33659250]
   is causally upstream of or within inflammatory response to wounding [mutant phenotype: PMID 33659250]

6. activity of tlr2 [mutant phenotype: PMID 33659250]
   is causally upstream of or within inflammatory response to wounding [mutant phenotype: PMID 33659250]

Gene products: myd88, tlr2